# clindamycin
Type: synthetic organic, approved drug

Targets:
 (pIC50 4.0; plasmodium falciparum 3d7; FACS analysis following 48 hours in culture (second-generation rings); PMID 17698630)
 (pIC50 8.1; plasmodium falciparum 3d7; FACS analysis following 96 hours in culture (third-generation rings); PMID 17698630)
 (pIC50 4.0; plasmodium falciparum w2; FACS analysis following 48 hours in culture (second-generation rings); PMID 17698630)
 (pIC50 8.5; plasmodium falciparum w2; FACS analysis following 96 hours in culture (third-generation rings); PMID 17698630)